CYGB
Organism: Homo sapiens
Identifier: Q8WWM9
Protein name: Cytoglobin

Regulation collected from pathway and interaction resources:
- CUL1+RBX1+SKP1 complex inhibits CYGB [SIGNOR; PMID 28948618]
- SKP2 (S-phase kinase-associated protein 2) inhibits CYGB [SIGNOR; PMID 28948618]
- HIF1A (Hypoxia-inducible factor 1-alpha) induces transcription of CYGB [ExTRI, GEREDB, TFe, DoRothEA confidence A; PMID 15178412, 19203999]
- FOXP3 (Forkhead box protein P3) regulates transcription of CYGB [HTRIdb; PMID 20554955]
- Binding partners, no direction known: DDI1 [HuRI, IntAct; PMID 25416956, 32296183]

Intercellular roles and location: intracellular